A human network variation map (an asterisk marks a variant)

## Members
* Dopamine metabolism (N01530): Tyr+BH4 -- TH -> L-Dopa -- DDC -> Dopamine -- MAO -> DOPAL
* Mutation-caused aberrant SNCA to L-DOPA generation (N01037): SNCA* // TH -> L-Dopa
* Mutation-inactivated PRKN to DOPAL generation (N01039): PRKN* // MAO -> DOPAL
* Transport of dopamine to synaptic vesicle (N01040): Dopamine -- VMAT -> Dopamine(SV)
* Mutation-caused aberrant SNCA to transport of dopamine (N01041): SNCA* -| VMAT2
* Transport of dopamine into the neuron (N01790): Dopamine(outer) -- DAT -> Dopamine(inner)
* Adrenaline metabolism (N01550): Dopamine -- DBH -> Noradrenaline -- PNMT -> Adrenaline -- MAO -> DOPEGAL
* Serotonin metabolism (N01551): Trp -- TPH1/2 >> DDC -> Serotonin -- MAO -> 5-HIAL
* Eumelanin biosynthesis (N01552): Tyr -- TYR -> Dopaquinone -- DCT >> TYRP1 -> Eumelanin
* Tetrahydrobiopterin biosynthesis, GTP to BH4 (N00702): GTP -- GCH1 >> PTS >> SPR -> BH4

The map described above: Dopamine and serotonin metabolism
KEGG network variation map nt06028, Homo sapiens
Category: Pathway view; Amino acid metabolism

## Cross-references
* PATH: hsa00350 hsa00380 hsa00790 hsa04728
* MD: hsa_M00842
